# FruR regulon

Organism: Pseudomonas fluorescens Pf-5
Source: RegPrecise 3
Regulator type: Transcription factor
Regulation mode: repressor
Size: 4 genes in 2 operons
Method: comparative genomics reconstruction; positions are relative to the first gene's start codon

Regulated operons:
- fruB-fruK-fruA. Site: GATTAAACGTTTCAGC at -157 (score 4.5). Genes: fruB (PFL_0859): Fructose-specific phosphocarrier protein HPr (EC 2.7.1.69) / PTS system, fructose-specific IIA component (EC 2.7.1.69); fruK (PFL_0860): 1-phosphofructokinase (EC 2.7.1.56); fruA (PFL_0861): PTS system, fructose-specific IIB component (EC 2.7.1.69) / PTS system, fructose-specific IIC component (EC 2.7.1.69).
- fruR. Site: GCTGAAACGTTTAATC at -160 (score 4.8). Genes: fruR (PFL_0858): Fructose operon transcriptional regulator FruR, LacI family.

Biological process: Fructose utilization
Effector: Fructose-1-phosphate; Fructose-1,6-diphosphate
Regulator family: LacI
Regulator locus tag: PFL_0858
Regulog: FruR - Pseudomonadaceae
